Reaction: benzyl-(2R,3S)-2-methyl-3-hydroxybutanoate:NADP+ 3-oxidoreductase
KEGG reaction R04370

## Equation
Benzyl (2R,3S)-2-methyl-3-hydroxybutanoate + NADP+ <=> Benzyl 2-methyl-3-oxobutanoate + NADPH + H+

## Compounds
NADPH (C00005, C21H30N7O17P3)
NADP+ (C00006, C21H29N7O17P3)
H+ (C00080, H)
Benzyl 2-methyl-3-oxobutanoate (C04000, C12H14O3)
Benzyl (2R,3S)-2-methyl-3-hydroxybutanoate (C04561, C12H16O3)

## Substrate-product pairs
NADPH / NADP+ (RC00001)
Benzyl 2-methyl-3-oxobutanoate / Benzyl (2R,3S)-2-methyl-3-hydroxybutanoate (RC00525)

## Enzymes
benzyl-2-methyl-hydroxybutyrate dehydrogenase (EC 1.1.1.217)

## Cross-references
RHEA: 16408
